Organism: Homo sapiens

Receptors in cell-cell communication lists:
- PGR (Progesterone receptor): listed by OmniPath ligrecextra

Ligand: DHRS9
Protein name: Dehydrogenase/reductase SDR family member 9